MNXR106584: N2-(D-1-carboxyethyl)-L-arginine:NAD+ oxidoreductase (L-arginine-forming)

Reaction: NADH (MNXM10) + H(+) (MNXM1) + pyruvate (MNXM23) + L-arginine (MNXM739527) = D-octopine (MNXM1368994) + NAD(+) (MNXM8) + H2O (WATER)
Mass and charge balanced.
EC numbers: 1.5.1.11 (D-octopine dehydrogenase)

The same reaction in each source database:
- KEGG R00562 (N2-(D-1-carboxyethyl)-L-arginine:NAD+ oxidoreductase (L-arginine-forming)): Octopine + NAD+ + H2O <=> L-Arginine + Pyruvate + NADH + H+
- MetaCyc 1.5.1.11-RXN: D-octopine + NAD+ + H2O <= L-arginine + pyruvate + NADH + H+
- Rhea 16285: D-octopine + NAD(+) + H2O = L-arginine + pyruvate + NADH + H(+)
- SABIO-RK 8873: NAD+ + H2O + N2-(1-Carboxyethyl)-L-arginine = Pyruvate + NADH + H+ + L-Arginine
- ModelSEED rxn00402 (N2-(D-1-carboxyethyl)-L-arginine:NAD+ oxidoreductase (L-arginine-forming); 2-N-(D-1-carboxyethyl)-L-arginine:NAD+ oxidoreductase (L-arginine-forming); D-octopine dehydrogenase; D-octopine synthase; N2-(D-1-carboxyethyl)-L-arginine:NADP+ oxidoreductase; ODH; R00562; octopine dehydrogenase; octopine:NAD+ oxidoreductase): H2O + NAD + Octopine = NADH + Pyruvate + L-Arginine + H+
